Cox10 (MGI:MGI:1917633)
GO-CAM causal activity model. Organism: Mus musculus.

Annotated activities:
- Cox10 has geranylgeranyl diphosphate synthase activity [GO_REF:0000008]
- Cox10 acts causally upstream of or within cytochrome complex assembly [PMID 16103131]
- Cox10 acts causally upstream of or within mitochondrial fission [PMID 16103131]
- Cox10 acts causally upstream of or within protein farnesylation [GO_REF:0000008]
- Cox10 acts causally upstream of or within heme A biosynthetic process [PMID 16103131]
- Cox10 acts causally upstream of or within aerobic respiration [PMID 16782876]
- Cox10 acts causally upstream of or within mitochondrion organization [PMID 16782876]
Other statements:
- Cox10 (located in mitochondrion) [PMID 16103131]